Pathway figure: Contribution of nSOCE components and Ca2+signaling pathways to the dysregulation of MSN spines in HD
Paper: Dysregulation of Neuronal Calcium Signaling via Store-Operated Channels in Huntington's Disease. Magdalena Czeredys. Front Cell Dev Biol. 2020;8:611735. PMC7785827, F3

Caption: Contribution of nSOCE components and Ca2+signaling pathways to the dysregulation of MSN spines in HD. (A) In wildtypes, MSN synaptic spine stability is maintained by the nSOCE pathway. nSOCE is gated by STIM2, which regulates ER Ca2+ levels by activating SOC channels in the plasma membrane, and SERCA pumps Ca2+ from the cytosol to the ER to refill ER Ca2+ stores. Ca2+ is released from the ER to the cytosol by IP3R1 and RyRs, and S1R facilitates Ca2+ flux from the ER to mitochondria via IP3R3. (B) In HD MSNs, supranormal synaptic nSOCE causes spine loss. mHTT sensitizes IP3R1 to IP3, causing excessive Ca2+ leakage from the ER. Ca2+ release from the ER is exaggerated by RyRs that are activated by abnormal Ca2+ release via IP3R1. Upon activation, S1Rs redistribute to the entire ER network where they interact with additional targets, including IP3R1, to affect their function. STIM2 upregulation compensates for the abnormal depletion of Ca2+ from the ER and causes the aberrant activation of nSOCE. Finally, supranormal nSOCE activates pathways and effectors that destabilize spines and lead to their loss in HD MSNs. Black arrows represent Ca2+ flux. The thick red arrows represent an increase or decrease in Ca2+ concentration.
